Pathway figure: RNA-Seq analysis reveals an essential role of tyrosine metabolism pathway in response to root-rot infection in Gerbera hybrida
Paper: RNA-Seq analysis reveals an essential role of tyrosine metabolism pathway in response to root-rot infection in Gerbera hybrida. Nigarish Munir, et al. PLoS One. 2019;14(10):e0223519. PMC6808435, Fig 10
Text mining of the figure suggests these Homo sapiens genes: HPPD, HGD, FAH

Caption: Shikimate pathway gives the originator for Tyr as well as other AAA; trp and phe. Tyr can be assimilated into a protein that catabolized into TCA cycle; metabolized into vitamin E and plastoquinone; or various plant natural products. Synthesis of tyrosine shown by black arrows. Genes are shown in red color; regulation of genes in tyrosine metabolism are shown with red arrows. Abbreviations Trp, tryptophan; Phe, phenylalanine; Tyr, tyrosine; HPP, hydroxyphenylpyruvate; HGA, Homogentisate; TAT, tyrosine aminotransferase; AAT, aspartate aminotransferase; HPPD hydroxyphenylpyruvate dioxygenase; HGD, homogentisate dioxygenase; FAH, fumaryl acetoacetate hydroxylase; PPO, polyphenol oxidase.
